One subsystem of OptFlux repository model iCyc792, a genome-scale metabolic model of an organism that the file does not name: 14 reactions and 9 genes.
The model file names no subsystems; reactions are grouped by the subsystem or pathway that their identifiers have in BiGG, VMH, KEGG or MetaCyc, so a group may be only a fragment of its pathway.

1. CTP: 2-C-Methyl-D-erythritol 4-phosphate cytidylyltransferase, EC 2.7.7.60
   H+ + CTP + 2-C-methyl-D-erythritol4-phosphate => PPi + 4--cytidine5-diphospho-2-C-methyl-D-erythritol  (cytosol)
   Genes: PCC7424_3633

2. ATP: 4-(Cytidine 5'-diphospho)-2-C-methyl-D-erythritol, EC 2.7.1.148
   ATP + 4--cytidine5-diphospho-2-C-methyl-D-erythritol => ADP + 2-phospho-4--cytidine5-diphospho-2-C-methyl-D-erythritol  (cytosol)
   Genes: PCC7424_4466

3. 2-Phospho-4-(cytidine 5'-diphospho)-2-C-methyl-D-erythritol, EC 4.6.1.12
   2-phospho-4--cytidine5-diphospho-2-C-methyl-D-erythritol => CMP + 2-C-methyl-D-erythritol2-4-cyclodiphosphate  (cytosol)
   Genes: PCC7424_2760

4. 1-Deoxy-D-xylulose-5-phosphate isomeroreductase, EC 1.1.1.267
   NADP + 2-C-methyl-D-erythritol4-phosphate <=> H+ + NADPH + 1-deoxy-D-xylulose5-phosphate  (cytosol)
   Genes: PCC7424_0289

5. dimethyallyl diphosphate:NADP+ oxidoreductase, EC 1.17.1.2
   H+ + NADPH + 1-Hydroxy-2-methyl-2-butenyl 4-diphosphate => H2O + NADP + DMAPP  (cytosol)
   Genes: PCC7424_4926

6. Isopentenyl-diphosphate delta3-delta2-isomerase, EC 5.3.3.2
   Isopentenyldiphosphate <=> DMAPP  (cytosol)
   Genes: PCC7424_4607

7. Dimethylallyl-diphosphate:isopentenyl-diphosphate, EC 2.5.1.1
   Isopentenyldiphosphate + DMAPP => PPi + Geranyldiphosphate  (cytosol)
   Genes: PCC7424_0608

8. Geranyl-diphosphate:isopentenyl-diphosphate geranyltrans-transferase, EC 2.5.1.10
   Geranyldiphosphate + Isopentenyldiphosphate => PPi + Farnesyldiphosphate  (cytosol)
   Genes: PCC7424_0608

9. trans,trans-Farnesyl-diphosphate:isopentenyl-diphosphate, EC 2.5.1.29
   Isopentenyldiphosphate + Farnesyldiphosphate => PPi + Geranylgeranyl diphosphate  (cytosol)
   Genes: PCC7424_0608

10. Geranylgeranyl reductase, EC 1.3.1.83
   3 H+ + 3 NADPH + Geranylgeranyl diphosphate => 3 NADP + Phytyl diphosphate  (cytosol)
   Genes: PCC7424_4276

11. 1-hydroxy-2-methyl-2-(E)-butenyl 4-diphosphate reductase (ipdp) (NADP), EC 1.17.1.2
   H+ + NADPH + 1-Hydroxy-2-methyl-2-butenyl 4-diphosphate => H2O + NADP + Isopentenyldiphosphate  (cytosol)
   Genes: PCC7424_4926

12. di-trans,poly-cis-Decaprenyl-diphosphate:isopentenyl-diphosphate, EC 2.5.1.31
   7 Isopentenyldiphosphate + trans,trans,cis-Geranylgeranyl diphosphate => 7 PPi + Bactoprenyl diphosphate  (cytosol)
   Genes: PCC7424_0844

13. 1-hydroxy-2-methyl-2-(E)-butenyl 4-diphosphate reductase (dmpp), EC 1.17.1.2
   NADH + H+ + 1-Hydroxy-2-methyl-2-butenyl 4-diphosphate => H2O + NAD + DMAPP  (cytosol)
   Genes: PCC7424_4926

14. 1-hydroxy-2-methyl-2-(E)-butenyl 4-diphosphate reductase (ipdp), EC 1.17.1.2
   NADH + H+ + 1-Hydroxy-2-methyl-2-butenyl 4-diphosphate => H2O + NAD + Isopentenyldiphosphate  (cytosol)
   Genes: PCC7424_4926

Subsystem: Terpenoid backbone biosynthesis